Eef1e1 (MGI:MGI:1913393)
Organism: Mus musculus
Type: Gene Ontology causal activity model

Annotated activities:
- Eef1e1 acts causally upstream of or within positive regulation of apoptotic signaling pathway [PMID 15680327]
- Eef1e1 acts causally upstream of or within cellular response to leukemia inhibitory factor [PMID 20439489]
- Eef1e1 acts causally upstream of or within positive regulation of DNA damage response, signal transduction by p53 class mediator [PMID 15680327]